Organism: Homo sapiens
Category: Metabolite Pathway / Drug Action

## Description
Cocaine is a local anesthesia and vasoconstrictor that is clinically used during diagnostic proceedures or during surgery in or through the nasal cavity. It comes in drugs called Goprelto and Numbrino which comes as a nasal spray. In these clinical drugs it takes the form of cocaine hydrochloride. The illicit drug has the same effects. Primarily it acts on sensory neurons in the nasal cavity by inhibiting the sodium channels. Stimulation from touch, pressure, stretch, or pain causes sodium channels on sensory receptors to open. Cocaine inhibits those channels, preventing the sensory receptor from depolarizing and triggering an action potential. The different types of sensory neurons it inhibits are mechanoreceptors(pressure, vibrations, and texture), thermoreceptors (temperature), and nociceptors (pain). The prevention of depolarization and action potential in these neurons causes an anesthetic effect in the nasal cavity.

## Proteins
Sodium channel subunit beta-1 (SCN1B, Q07699); Sodium channel protein type 10 subunit alpha (SCN10A, Q9Y5Y9)

## Compounds and other labels in the diagram
Cocaine; Inhibition; Sodium

## References
PMID 15967985, PMID 2155033, PMID 9876137, PMID 9839820, PMID 16641997, PMID 21248752, PMID 7851891, PMID 19710327, PMID 29992740

Pathway: Cocaine Analgesic Action Pathway (SMP0125257, PW126801)